# AGAP2 (ArfGAP with GTPase domain, ankyrin repeat and PH domain 2)

Organism: Homo sapiens
Source: CollecTRI2
Regulator class: candidate transcription cofactor
Content: signed links from curated resources and from text mining of abstracts (ExTRI2); counts in brackets are statements of an increase or a decrease

Activated targets (5):
- STAT5A (signal transducer and activator of transcription 5A): ExTRI2; PMID 20075866
- PIK3R1 (phosphoinositide-3-kinase regulatory subunit 1): ExTRI2; PMID 21632930
- PIK3CG (phosphatidylinositol-4,5-bisphosphate 3-kinase catalytic subunit gamma): ExTRI2; PMID 16088938
- CCND1 (cyclin D1): ExTRI2; PMID 20075866
- AKT1 (AKT serine/threonine kinase 1): ExTRI2 (3 up, 0 down); PMID 21632930, 21460185, 24449917

Targets with no sign in the literature, given a positive sign by the database's default rules (1):
- PTK2 (protein tyrosine kinase 2): ExTRI2; PMID 24056044
